Pathway figure: Programmed Cell Death-Dependent Host Defense in Ocular Herpes Simplex Virus Infection
Paper: Programmed Cell Death-Dependent Host Defense in Ocular Herpes Simplex Virus Infection. Hongyan Guo, et al. Front Microbiol. 2022;13:869064. PMC9023794, F1
Automatic matches of the figure's words to Homo sapiens gene names (unchecked): EIF2A, FADD, LAT, BID, BAD, BMF, BIK, HRK, BAX
Automatic matches of the figure's words to Mus musculus gene names (unchecked): Eif2a, Fadd, Lat, Bid, Bad, Bmf, Bik, Hrk, Bax

Caption: HSV1 manipulation of apoptosis. Execution of apoptosis restricts HSV1 replication and dissemination. The extrinsic and intrinsic apoptosis pathways differ with respect to the nature of the death signal as well as initiator caspase (see text). HSV1 encodes an array of anti-apoptotic viral proteins to counteract apoptotic pathways. Virus-encoded ICP34.5 or Us11 limits the extrinsic apoptosis pathway by restricting dsRNA sensing pathways that would lead to activation of apoptosis through inhibition of protein translation. Virus-encoded ICP6 or Us5 block extrinsic apoptosis by preventing caspase 8 activation. Virus-encoded Us6 promotes NF-kB-dependent pro-survival signaling. Virus-encoded Us3 blocks both extrinsic and intrinsic apoptosis through interference with caspase 8 activity and an unknown step in mitochondrial death signaling, respectively. Us3 has also been shown to promote the expression of Bad to limit intrinsic apoptosis as does Us11 through restriction of cytochrome c release from mitochondria. Expression of the pro-survival BCL-2 gene of the intrinsic pathway also has been shown to be stimulated by virus-encoded ICP27 or ICP4. Finally, LAT manipulates the activation of both the extrinsic and intrinsic apoptosis pathways specifically within the central nervous system by blocking inducer caspases 8 and caspase 9, respectively.
